MNXR161969: Phospholipid: diacylglycerol acyltransferase (16:0/20:5(5Z,8Z,11Z,14Z,17Z)/16:0)

Reaction: 1,2-Diacyl-sn-glycerol(16:0/20:5(5Z,8Z,11Z,14Z,17Z)) (MNXM1091517) + Phosphatidylcholine(20:5(5Z,8Z,11Z,14Z,17Z)/16:0) (MNXM1093794) = 1-20:5(5Z,8Z,11Z,14Z,17Z)-2-lysophosphatidylcholine (MNXM1091654) + Triacylglycerol (16:0/20:5(5Z,8Z,11Z,14Z,17Z)/16:0) (MNXM1094180)
Not balanced or not checked.

The same reaction in each source database:
- BiGG PLDAGAT_PALM_EPA_PALM_PC_6_c (Phospholipid: diacylglycerol acyltransferase (16:0/20:5(5Z,8Z,11Z,14Z,17Z)/16:0)): 1-20:5(5Z,8Z,11Z,14Z,17Z)-2-lysophosphatidylcholine + Triacylglycerol (16:0/20:5(5Z,8Z,11Z,14Z,17Z)/16:0) = 1,2-Diacyl-sn-glycerol(16:0/20:5(5Z,8Z,11Z,14Z,17Z)) + Phosphatidylcholine(20:5(5Z,8Z,11Z,14Z,17Z)/16:0)
